Reaction: 3-keto-C26-CoA + CO2 + CoA = malonyl-CoA + C24-CoA
Not balanced or not checked.
Compounds:
- 3-keto-C26-CoA (MNXM10047; seedM:cpd16787)
- CO2 (MNXM13; chebi:16526), CO2, charge 0, SMILES O=C=O
- CoA (MNXM727276; chebi:57287), C21H32N7O16P3S, charge -4, SMILES CC(C)(COP(=O)([O-])OP(=O)([O-])OC[C@H]1O[C@@H](N2C=NC3=C2N=CN=C3N)[C@H](O)[C@@H]1OP(=O)([O-])[O-])[C@@H](O)C(=O)NCCC(=O)NCCS
- malonyl-CoA (MNXM1106093; chebi:57384), C24H33N7O19P3S, charge -5, SMILES CC(C)(COP(=O)([O-])OP(=O)([O-])OC[C@H]1O[C@@H](N2C=NC3=C2N=CN=C3N)[C@H](O)[C@@H]1OP(=O)([O-])[O-])[C@@H](O)C(=O)NCCC(=O)NCCSC(=O)CC(=O)[O-]
- C24-CoA (MNXM7142; seedM:cpd16798)

The same reaction in each source database:
- ModelSEED: H+ + Malonyl-CoA + C24-CoA = CoA + CO2 + 3-keto-C26-CoA

Names: Elongation of fatty acids protein 2; ELO2_7

Source identifiers: ModelSEED rxn12906
MetaNetX MNXR137199
